A mathematical model (Xenopus laevis)

Compartments: nuclear (size 1) NCIT:C13361

Species
- Cdc25: initial 1; fixed; UniProt P30309 cdc25-1-b
- Cdc25_phosphorylated: initial 0; UniProt P30309 cdc25-1-b
- Cyclin_Cdk1_MPF: initial 0; UniProt P13350 ccnb1; UniProt P35567 cdk1-a
- Cyclin_Cdk1_preMPF: initial 0; UniProt P13350 ccnb1; UniProt P35567 cdk1-a
- Wee1: initial 1; fixed; UniProt Q8QGV2 wee1-b
- Wee1_phosphorylated: initial 0; UniProt Q8QGV2 wee1-b
- Cyclin: initial 0; UniProt P13350 ccnb1. Cyclin B is mentionned is the publication as part of a referenced experiment
- Cdk1: initial 100; fixed; UniProt P35567 cdk1-a
- IE: initial 0; fixed
- IE_phosphorylated: initial 1
- APC_active: initial 1; UniProt P70039 apc
- Cdk1_total: initial 100; fixed; UniProt P35567 cdk1-a
- Cdc25_total: initial 1; fixed; UniProt P30309 cdc25-1-b
- Wee1_total: initial 1; fixed; UniProt Q8QGV2 wee1-b
- IE_total: initial 1; fixed
- APC_total: initial 1; fixed; UniProt P70039 apc
- ppase: initial 1; fixed
- Cyclin_total: initial 0; fixed; UniProt P13350 ccnb1

Reactions
1. R1 Dephosphorylation: Cdc25_phosphorylated => (nothing)
   modifier: ppase (raises the rate)
   rate = nuclear * Function_Michaelis_Menten_Rate_Law_v2(kb, ppase, Cdc25_phosphorylated, KKb)
   GO:0006470
2. R2 Phosphorylation: (nothing) => Cdc25_phosphorylated
   modifiers: Cyclin_Cdk1_MPF, Cdc25_total
   rate = nuclear * Function_Michaelis_Menten_Rate_Law(ka, Cyclin_Cdk1_MPF, Cdc25_total, Cdc25_phosphorylated, KKa)
   GO:0006468
3. R3 Dephosphorylation: Cyclin_Cdk1_preMPF => Cyclin_Cdk1_MPF
   modifier: Cdc25_phosphorylated (raises the rate)
   rate = nuclear * k25 * Cyclin_Cdk1_preMPF
   GO:0006470
4. R4 Phosphorylation: Cyclin_Cdk1_MPF => Cyclin_Cdk1_preMPF
   modifier: Wee1
   rate = nuclear * kwee * Cyclin_Cdk1_MPF
   GO:0006468
5. R5 Dephosphorylation: Wee1_phosphorylated => (nothing)
   modifier: ppase (raises the rate)
   rate = nuclear * Function_Michaelis_Menten_Rate_Law_v2(kf, ppase, Wee1_phosphorylated, KKf)
   GO:0006470
6. R6 Phosphorylation: (nothing) => Wee1_phosphorylated
   modifiers: Cyclin_Cdk1_MPF, Wee1_total
   rate = nuclear * Function_Michaelis_Menten_Rate_Law(ke, Cyclin_Cdk1_MPF, Wee1_total, Wee1_phosphorylated, KKe)
   GO:0006468
7. R7 Protein Complex  Formation by binding (protein complex formation): Cyclin => Cyclin_Cdk1_MPF
   modifier: Cdk1 (raises the rate)
   rate = nuclear * Function_modifier_substrate(k3, Cdk1, Cyclin)
8. R8 Synthesis: (nothing) => Cyclin
   rate = nuclear * Constant_flux__irreversible(k1)
   NCIT:C61408
9. R9 Dephosphorylation: IE_phosphorylated => (nothing)
   modifier: ppase (raises the rate)
   rate = nuclear * Function_Michaelis_Menten_Rate_Law_v2(kh, ppase, IE_phosphorylated, KKh)
   GO:0006470
10. R10 Phosphorylation: (nothing) => IE_phosphorylated
   modifiers: Cyclin_Cdk1_MPF, IE_total
   rate = nuclear * Function_Michaelis_Menten_Rate_Law(kg, Cyclin_Cdk1_MPF, IE_total, IE_phosphorylated, KKg)
   GO:0006468
11. R11 Inactivation: APC_active => (nothing)
   modifier: ppase (raises the rate)
   rate = nuclear * Function_Michaelis_Menten_Rate_Law_v2(kd, ppase, APC_active, KKd)
12. R12 Activation: (nothing) => APC_active
   modifiers: IE_phosphorylated, APC_total
   rate = nuclear * Function_Michaelis_Menten_Rate_Law(kc, IE_phosphorylated, APC_total, APC_active, KKc)
13. R13 Degradation (degradation): Cyclin_Cdk1_MPF => (nothing)
   rate = nuclear * k2 * Cyclin_Cdk1_MPF
14. R14 Degradation (degradation): Cyclin => (nothing)
   rate = nuclear * k2 * Cyclin
15. R15 Degradation (degradation): Cyclin_Cdk1_preMPF => (nothing)
   rate = nuclear * k2 * Cyclin_Cdk1_preMPF

Rules and equations
- Wee1 = Wee1_total - Wee1_phosphorylated
- Cdk1 = Cdk1_total
- IE = IE_total - IE_phosphorylated
- Cdc25 = Cdc25_total - Cdc25_phosphorylated
- Cyclin_total = Cyclin_Cdk1_MPF + Cyclin_Cdk1_preMPF + Cyclin
- kwee = vwee * Wee1_phosphorylated + vwee_ * (Wee1_total - Wee1_phosphorylated)
- k25 = v25 * (Cdc25_total - Cdc25_phosphorylated) + v25_ * Cdc25_phosphorylated
- k2 = v2 * (APC_total - APC_active) + v2_ * APC_active

Functions
- Constant_flux__irreversible(v) = v
- Function_modifier_substrate(k, modifier, substrate) = k * modifier * substrate
- Function_Michaelis_Menten_Rate_Law(k, E, S1, S2, Km) = k * E * (S1 - S2) / (Km + S1 - S2)
- Function_Michaelis_Menten_Rate_Law_v2(k, E, S, Km) = k * E * S / (Km + S)

Parameters
k1 = 1; v2 (v2_) = 0.005; v2_ (v2__) = 0.25; k3 = 0.005; v25 (v25_) = 0.017; v25_ (v25__) = 0.17; vwee (vwee_) = 0.01; vwee_ (vwee__) = 1; ka = 0.02; KKa = 0.1; kb = 0.1; KKb = 1
kc = 0.13; KKc = 0.01; kd = 0.13; KKd = 1; ke = 0.02; KKe = 0.1; kf = 0.1; KKf = 1; kg = 0.02; KKg = 0.01; kh = 0.15; KKh = 0.01

This is Sible2007 - Mitotic cell cycle mecanism in Xenopus Laevis (BioModels BIOMD0000000942).

Organism: Xenopus laevis
Publication: PMID 17189866
Annotated as: GO:0051726

Although not a traditional experimental "method," mathematical modeling can provide a powerful approach for investigating complex cell signaling networks, such as those that regulate the eukaryotic cell division cycle. We describe here one modeling approach based on expressing the rates of biochemical reactions in terms of nonlinear ordinary differential equations. We discuss the steps and challenges in assigning numerical values to model parameters and the importance of experimental testing of a mathematical model. We illustrate this approach throughout with the simple and well-characterized example of mitotic cell cycles in frog egg extracts. To facilitate new modeling efforts, we describe several publicly available modeling environments, each with a collection of integrated programs for mathematical modeling. This review is intended to justify the place of mathematical modeling as a standard method for studying molecular regulatory networks and to guide the non-expert to initiate modeling projects in order to gain a systems-level perspective for complex control systems.